MNXR157674: Galactolipid galactosyltransferase(16:1(9Z)/16:0)

Reaction: 1,2-Diacyl-sn-glycerol(20:5(5Z,8Z,11Z,14Z,17Z)/16:1(9Z)) + Digalactosyl-diacylglycerol(16:1(9Z)/16:0) = 1,2-Diacyl-3-O-galactosyl-sn-glycerol(16:1(9Z)/16:0) + 1,2-Diacyl-3-O-galactosyl-sn-glycerol(20:5(5Z,8Z,11Z,14Z,17Z)/16:1(9Z))
Not balanced or not checked.
Compounds:
- 1,2-Diacyl-sn-glycerol(20:5(5Z,8Z,11Z,14Z,17Z)/16:1(9Z)) (MNXM1091564; biggM:12dgr205n31619Z)
- Digalactosyl-diacylglycerol(16:1(9Z)/16:0) (MNXM1092839; biggM:dgdg1619Z160)
- 1,2-Diacyl-3-O-galactosyl-sn-glycerol(16:1(9Z)/16:0) (MNXM1093366; biggM:mgdg1619Z160)
- 1,2-Diacyl-3-O-galactosyl-sn-glycerol(20:5(5Z,8Z,11Z,14Z,17Z)/16:1(9Z)) (MNXM1093378; biggM:mgdg205n31619Z)

The same reaction in each source database:
- BiGG GGGT_HDE_PALM_8_h (Galactolipid galactosyltransferase(16:1(9Z)/16:0)): 1,2-Diacyl-sn-glycerol(20:5(5Z,8Z,11Z,14Z,17Z)/16:1(9Z)) + Digalactosyl-diacylglycerol(16:1(9Z)/16:0) = 1,2-Diacyl-3-O-galactosyl-sn-glycerol(16:1(9Z)/16:0) + 1,2-Diacyl-3-O-galactosyl-sn-glycerol(20:5(5Z,8Z,11Z,14Z,17Z)/16:1(9Z))
